The AhR genomic pathway
AhR signaling pathways and regulatory functions. Lucie Larigot, et al. Biochim Open. 2018 Dec;7:1-9. PMC6039966, Fig. 3

The AhR genomic pathway. When a ligand crosses the plasma membrane (passive diffusion), it binds to the AhR (the PAS B domain). This allows the translocation of the ligand-receptor complex into the nucleus and the dissociation of the receptor complex. In the nucleus, the complex heterodimerizes with its partner ARNT (AhR Nuclear Translocator also called HIF-1β) . The heterodimer binds specific DNA sequences located in the promoter regions of target genes named xenobiotic response elements (XRE, 5′-TA/TGCGTG-3′) . AhR-ARNT induces the transcription of target genes by the recruitment of various components of the transcriptional machinery such as CBP/p300 (cAMP response element-binding protein binding protein) , , , SRC-1 (steroid receptor coactivator 1), p160/bHLH-PAS, NCoA2/GRIP1/TIF2 (Nuclear receptor Coactivator 2/Glucocorticoid Receptor Interacting Protein 1/Transcriptional Intermediate Factor 2) and p/CIP (p300/CBP/CoIntegrator-associated Protein) as well as other transcriptional coactivators such as RIP140 (Receptor Interacting Protein 140) , or ATP-dependent chromatin remodeling components such as BRG-1 (Brahma Related Gene). After being exported out of the nucleus, the AhR is rapidly degraded in the cytoplasmic compartment by the proteasome . Other post-translational modifications such as SUMOylation of the human AhR have been observed .

Possible Homo sapiens genes, matched automatically to the figure's text: AHR, SRC, ARNT, AHRR
